Pathway figure: Proposed biosynthetic pathway of weddellamycin (1)
Paper: The Discovery of Weddellamycin, a Tricyclic Polyene Macrolactam Antibiotic from an Antarctic Deep-Sea-Derived Streptomyces sp. DSS69, by Heterologous Expression. Lu Chen, et al. Mar Drugs. 2024 Apr;22(4). PMC11051340, F3

Caption: The proposed biosynthetic pathway of weddellamycin (1). ACP, acyl carrier protein (pink); KS, ketosynthase (orange); KR, ketoreductase (blue); AT, acyltransferase; DH, dehydratase (dark green); TE, thioesterase (purple). The colored AT domains are derived from malonyl-CoA (light green) and methylmalonyl-CoA (yellow). The black KR domain indicates inactivation according to prediction
